A biochemical reaction

Equation
ATP + UTP + L-Glutamine + H2O <=> ADP + Orthophosphate + CTP + L-Glutamate

Compounds
* H2O (C00001, H2O)
* ATP (C00002, C10H16N5O13P3)
* ADP (C00008, C10H15N5O10P2)
* Orthophosphate (C00009, H3PO4)
* L-Glutamate (C00025, C5H9NO4)
* CTP (C00063, C9H16N3O14P3)
* L-Glutamine (C00064, C5H10N2O3)
* UTP (C00075, C9H15N2O15P3)

Substrate-product pairs
* ATP / ADP (RC00002)
* L-Glutamate / L-Glutamine (RC00010)
* CTP / UTP (RC00074)

Pathways
* Pyrimidine metabolism (map00240)
* Metabolic pathways (map01100)
* Nucleotide metabolism (map01232)
* Biosynthesis of cofactors (map01240)

Modules
* Pyrimidine ribonucleotide biosynthesis, UMP => UDP/UTP,CDP/CTP (M00052)

This reaction is UTP:L-glutamine amido-ligase (ADP-forming).
KEGG reaction R00573

Enzymes
* CTP synthase (glutamine hydrolysing) (EC 6.3.4.2)

Orthologs
* CTP synthase (pyrG, CTPS, K01937): human CTPS1, CTPS2; budding yeast URA7, URA8; Arabidopsis AT1G30820, AT2G34890, emb2742, AT4G02120, AT4G20320; E. coli pyrG

Comment
* two-step reaction (see R00256+R00571)

Cross-references
* RHEA: 26429
